EC 2.7.7.24: glucose-1-phosphate thymidylyltransferase (BRENDA) (part 3 of 3)
Reaction: dTTP + alpha-D-glucose 1-phosphate = diphosphate + dTDP-alpha-D-glucose

Source tissue:
- body wall muscle (during larval development and in adult worm); Caenorhabditis elegans [Feng 2016]
- hypodermis (during larval development); Caenorhabditis elegans [Feng 2016]
- intestine (during larval development and in adult worm); Caenorhabditis elegans [Feng 2016]

Variants:
- a truncated enzyme form lacking the 170-residues C-terminal domain has decreased thermostability; Sulfurisphaera tokodaii [Zhang 2005a]
- analysis of a deletion mutant lacking the 170-residue C-terminal domain indicated that this region has an important role in the thermostability and activity of the protein. Specific initial velocity (glucose-1-phosphate thymidylyltransferase activity) is 23 times lower than that of the native enzyme when measured at 37°C; Sulfurisphaera tokodaii [Zhang 2005b]
- deletion of the C-terminal sequence of isoform DnmL increases the expression level of truncated DnmL, albeit without enzymic activity. Substitution of the C-terminal sequence of DnmL with that of isoform RmbA also leads to expression of the recombinant protein in soluble form. The fusion protein is catalytically active; Streptomyces peucetius [Singh 2012]
- D208A (UDP-N-acetylglucosamine diphosphorylase activity is very low); Sulfurisphaera tokodaii [Zhang 2007a]
- D208A (very low Glc-1-P TTase activity); Sulfurisphaera tokodaii [Zhang 2007b]
- D99A (very low Glc-1-P TTase activity); Sulfurisphaera tokodaii [Zhang 2007b]
- E146A (UDP-N-acetylglucosamine diphosphorylase activity is very low); Sulfurisphaera tokodaii [Zhang 2007a]
- E146A (very low Glc-1-P TTase activity); Sulfurisphaera tokodaii [Zhang 2007b]
- G9A (UDP-N-acetylglucosamine diphosphorylase activity is very low); Sulfurisphaera tokodaii [Zhang 2007a]
- G9A (very low Glc-1-P TTase activity); Sulfurisphaera tokodaii [Zhang 2007b]
- K147A (UDP-N-acetylglucosamine diphosphorylase activity is very low); Sulfurisphaera tokodaii [Zhang 2007a]
- K147A (very low Glc-1-P TTase activity); Sulfurisphaera tokodaii [Zhang 2007b]
- K23A (very low Glc-1-P TTase activity); Sulfurisphaera tokodaii [Zhang 2007b]
- Q83A (0.2% relative activity compared to the wild type enzyme, using dTTP as a substrate); Salmonella enterica typhimurium [Moretti 2007]
- Q83A (reduced activity with dTTP and increased activity with dATP and ATP compared to the wild type enzyme); Salmonella enterica typhimurium [Moretti 2007]
- Q83D (0.2% relative activity compared to the wild type enzyme, using dTTP as a substrate); Salmonella enterica typhimurium [Moretti 2007]
- Q83D (reduced activity with dTTP and increased activity with dGTP and GTP compared to the wild type enzyme); Salmonella enterica typhimurium [Moretti 2007]
- Q83E (1.0% relative activity compared to the wild type enzyme, using dTTP as a substrate); Salmonella enterica typhimurium [Moretti 2007]
- Q83E (wild type activity with dTTP); Salmonella enterica typhimurium [Moretti 2007]
- Q83N (0.3% relative activity compared to the wild type enzyme, using dTTP as a substrate); Salmonella enterica typhimurium [Moretti 2007]
- Q83N (reduced activity with dTTP and increased activity with dATP and ATP compared to the wild type enzyme); Salmonella enterica typhimurium [Moretti 2007]
- Q83S (0.3% relative activity compared to the wild type enzyme, using dTTP as a substrate); Salmonella enterica typhimurium [Moretti 2007]
- Q83S (reduced activity with dTTP and increased activity with dATP and ATP compared to the wild type enzyme); Salmonella enterica typhimurium [Moretti 2007]
- R13A (UDP-N-acetylglucosamine diphosphorylase activity is very low); Sulfurisphaera tokodaii [Zhang 2007a]
- R13A (very low Glc-1-P TTase activity); Sulfurisphaera tokodaii [Zhang 2007b]
- R313S/T317V/H322A/A339S/S341H/D348H (mutation of residues to the corresponing residues of isoform RmbA, giving rise to highly similar hydrophobicity pattern with RmbA. Mutations render the protein expressed in soluble form, the mutant is catalytically active); Streptomyces peucetius [Singh 2012]
- T80A (Glc-1-P TTase activity is about 1.5fold higher than that of wild-type ST0452 protein); Sulfurisphaera tokodaii [Zhang 2007b]
- T80A (enhanced UDP-N-acetylglucosamine diphosphorylase activity under optimal conditions); Sulfurisphaera tokodaii [Zhang 2007a]
- T80L (very low Glc-1-P TTase activity); Sulfurisphaera tokodaii [Zhang 2007b]
- Y97A (Glc-1-P TTase activity is about 2.2fold higher than that of wild-type ST0452 protein); Sulfurisphaera tokodaii [Zhang 2007b]
- Y97A (enhanced UDP-N-acetylglucosamine diphosphorylase activity under optimal conditions); Sulfurisphaera tokodaii [Zhang 2007a]
- Y97A (very low Glc-1-P TTase activity); Sulfurisphaera tokodaii [Zhang 2007b]
- Y97F (UDP-N-acetylglucosamine diphosphorylase activity is very low); Sulfurisphaera tokodaii [Zhang 2007a]

Subunits:
- trimer or tetramer; Pseudomonas aeruginosa [Blankenfeldt 2000a]
- x * 30000, SDS-PAGE; Streptomyces sp. [Lee 2004]
- x * 33700, SDS-PAGE, x * 33670, calculated; Mycobacterium tuberculosis [Sha 2012]
- x * 35000, SDS-PAGE; Streptococcus pneumoniae [Li 2016]
- homotetramer; Bacillus anthracis [Baumgartner 2017]
- homotetramer (x-ray crystallography); Mycobacterium tuberculosis [Brown 2018]
- monomer; Streptomyces globisporus [Murrell 2004]
- monomer (1 * 43000, SDS-PAGE); Streptomyces antibioticus [Yoo 1999]
- tetramer (alpha4, crystallization studies); Escherichia coli [Zuccotti 2001]
- tetramer (each monomer consisting of three functional subunits); Pseudomonas aeruginosa [Blankenfeldt 2000b]

Molecular weight:
- 106000-122000 Da (dynamic light scattering); Pseudomonas aeruginosa [Blankenfeldt 2000a]
- 30000 Da (x * 30000, SDS-PAGE); Streptomyces sp. [Lee 2004]
- 31360 Da (calculated from amino acid sequence); Mycobacterium tuberculosis [Ma 1997]
- 31810 Da (mass spectroscopy); Niallia circulans [Kudo 2005]
- 33670 Da (x * 33700, SDS-PAGE, x * 33670, calculated); Mycobacterium tuberculosis [Sha 2012]
- 33700 Da (x * 33700, SDS-PAGE, x * 33670, calculated); Mycobacterium tuberculosis [Sha 2012]
- 33770 Da (calculated from nucleic acid sequence); Pseudomonas aeruginosa [Blankenfeldt 2000a]
- 33800 Da (MALDI mass spectrum); Pseudomonas aeruginosa [Blankenfeldt 2000a]
- 43000 Da (gel filtration); Streptomyces antibioticus [Yoo 1999]
- 48000 Da (gel filtration); Streptomyces globisporus [Murrell 2004]
- 56000 Da (SDS-PAGE); Streptomyces sp. [Han 2007]

pH optimum:
- 6-9; Streptomyces globisporus [Murrell 2004]
- 7-8.5; Streptomyces sp. [Lee 2004]
- 7.5; Mycobacterium tuberculosis, Streptococcus pneumoniae [Sha 2012, Li 2016]
- 7.5 (assay at); Sulfurisphaera tokodaii, Niallia circulans, Campylobacter jejuni [Zhang 2005a, Kudo 2005, Zhang 2007a, Li 2017, Zhang 2007b]
- 8 (broad); Pseudomonas aeruginosa [Kornfeld 1961]
- 8-8.5 (broad); Escherichia coli [Zuccotti 2001]
- 8.5; Sulfurisphaera tokodaii [Zhang 2005a, Zhang 2005b]

pH range:
- 6-10; Escherichia coli [Zuccotti 2001]
- 6-10 (pH 6.0: about 50% of maximal activity, pH 10.0: about 60% of maximal activity); Sulfurisphaera tokodaii [Zhang 2005a, Zhang 2005b]
- 7-8 (more than 80% activity between pH 7.0 and 8.0); Streptococcus pneumoniae [Li 2016]

Temperature optimum:
- 25 °C; Streptococcus pneumoniae [Li 2016]
- 25 °C (assay at); Enterococcus faecalis [Pazur 1961]
- 25 °C (assay at, dTDP-glucose + diphosphate); Pseudomonas aeruginosa [Kornfeld 1961]
- 34-37 °C; Streptomyces sp. [Lee 2004]
- 37 °C (assay at); Niallia circulans, Campylobacter jejuni [Kudo 2005, Li 2017]
- 37 °C (assay at, dTTP + alpha-D-glucose 1-phosphate); Pseudomonas aeruginosa [Kornfeld 1961]
- 80 °C (assay at); Sulfurisphaera tokodaii [Zhang 2005a, Zhang 2007a, Zhang 2007b]
- 95 °C; Sulfurisphaera tokodaii [Zhang 2005a, Zhang 2005b]

Temperature range:
- 37 °C; Mycobacterium tuberculosis [Sha 2012]
- 70-100 °C (70°C: about 40% of maximal activity, 100°C: about 80% of maximal activity); Sulfurisphaera tokodaii [Zhang 2005a, Zhang 2005b]

Thermal stability:
- 70 °C (thermostable up to); Thermus caldophilus [Parajuli 2004]
- 80 °C (half-life: 180 min); Sulfurisphaera tokodaii [Zhang 2005a, Zhang 2007a, Zhang 2005b]
- 95 °C (half-life: 60 min); Sulfurisphaera tokodaii [Zhang 2005a, Zhang 2005b]

Storage:
- -20°C at concentrations higher than 5 mg/ml stable for up to three months; Escherichia coli [Zuccotti 2001]
- -80 °C, 50 mM potassium phosphate buffer, pH 7.0, containing 1 mM DTT and 20% glycerol, purified SgcA1 is stable for several months with minimal loss of activity; Streptomyces globisporus [Murrell 2004]
- 4°C, stable for weeks; Pyrococcus horikoshii [Bais 2018]
- stable for several weeks at any step of purification if kept frozen; Pseudomonas aeruginosa [Kornfeld 1961]

Crystal structure:
- co-crystallization with dTDP-glucose or dTMP and alpha-D-glucose 1-phosphate or deoxythymidine and alpha-D-glucose 1-phosphate, hanging-drop vapour-diffusion method in 1.7 M ammonium sulfate and 0.1 M sodium acetate, pH 5.3; Escherichia coli [Zuccotti 2001]
- enzyme in complex with either dTTP or dTDP-alpha-D-glucose, hanging drop vapor diffusion method, using either 18-22% (w/v) poly(ethylene glycol) 8000 and 100 mM MOPS (pH 7.0) or 20% (w/v) poly(ethylene glycol) 3350, 200 mM KCl and 100 mM CHES (pH 9.0), respectively; Mycobacterium tuberculosis [Brown 2018]
- homology modeling of both isoforms DnmL and RmbA; Streptomyces peucetius [Singh 2012]
- in complex with dTDP-alpha-D-glucose and diphosphate, sitting drop vapor diffusion method, using 0.2 M sodium sulfate, 0.1 M bis-Tris propane pH 8.5, 20% (w/v) PEG 3350; Bacillus anthracis [Baumgartner 2017]
- sitting-drop vapour-diffusion method in polyethylene glycol 6000, 0.1 M sodium citrate, pH 4.6 and 0.5 M Li2SO4 as precipitant, crystallization as apoenzyme or co-crystallization with dTTP or thymidine and alpha-D-glucose 1-phosphate or dTDP-D-glucose or dTDP-L-rhamnose; Pseudomonas aeruginosa [Blankenfeldt 2000b]
- sitting-drop vapour-diffusion method in polyethylene glycol 6000, 0.1 M sodium citrate, pH 4.6 and 0.5 M Li2SO4 as precipitant, space group: P1, the asymmetric unit contains eight monomers in the form of two RmlA tetramers with a solvent content of 51%; Pseudomonas aeruginosa [Blankenfeldt 2000a]
- sitting-drop vapour-diffusion technique with PEG 6000 and lithium sulfate as precipitant. Several diffraction data sets of single frozen crystals are collected to a resolution of 1.66 A. Crystals belong to space group P1, with unit-cell parameters a = 71.5 A, b = 73.1 A, c = 134.7 A, alpha = 89.9°, beta = 80.9°, gamma = 81°; Pseudomonas aeruginosa [Blankenfeldt 2000a]

Cloning:
- Escherichia coli BL21(DE3)/pNOS110 produces protein mostly in an insoluble form under normal culture conditions; Thermus caldophilus [Parajuli 2004]
- expressed in Escherichia coli; Mycolicibacterium smegmatis, Niallia circulans, Campylobacter jejuni [Qu 2007, Kudo 2005, Li 2017]
- expressed in Escherichia coli BL21 (DE3) cells; Salmonella enterica typhimurium [Moretti 2007]
- expressed in Escherichia coli BL21(DE3) cells; Salmonella enterica typhimurium, Salmonella enterica, Streptococcus pneumoniae [Moretti 2007, Moretti 2008, Li 2016]
- expressed in Escherichia coli BL21(DE3) Magic cells; Bacillus anthracis [Baumgartner 2017]
- expressed in Escherichia coli Rosetta2(DE3) cells; Mycobacterium tuberculosis [Brown 2018]
- expressed in Escherichia coli vector pSCHS6; Streptomyces sp. [Han 2007]
- expressed in Escherichia coli, vector pSCHS6; Streptomyces sp. [Han 2007]
- expression in Escherichia coli; Acinetobacter calcoaceticus, Mycobacterium tuberculosis, Caenorhabditis elegans, Sulfurisphaera tokodaii, Pyrococcus horikoshii [Eun 2001, Ma 1997, Sha 2012, Feng 2016, Zhang 2007b, Bais 2018]
- expression in Escherichia coli as GST-fusion protein; Escherichia coli [Zuccotti 2001]
- expression in Escherichia coli BL21-Codon Plus (DE3)-RIL cells; Sulfurisphaera tokodaii [Zhang 2005b]
- expression in Escherichia coli, protein forms inclusion bodies; Streptomyces peucetius [Singh 2012]
- expression in Escherichia coli, RmlA protein; Sphingomonas elodea [Silva 2005]
- expression in Escherichia coli, UgpG protein; Sphingomonas elodea [Silva 2005]
- expression in Escherichia coli, wild-type and truncated enzyme form lacking the 170-residues C-terminal domain; Sulfurisphaera tokodaii [Zhang 2005a]
- overexpression in Escherichia coli; Streptomyces antibioticus, Streptomyces globisporus, Streptomyces sp. [Yoo 1999, Murrell 2004, Lee 2004]
- overexpression in Escherichia coli BL21 with a 6 x His-tag; Pseudomonas aeruginosa [Blankenfeldt 2000a]

Purification:
- ammonium sulfate precipitation and Ni-NTA affinity column chromatography; Streptomyces sp. [Han 2007]
- ATCC 10100, partial; Streptococcus zymogenes [Pazur 1961]
- ATCC 13027, partial; Escherichia coli [Pazur 1961]
- ATCC 17-5, partial; Lactiplantibacillus plantarum [Pazur 1961]
- ATCC 6633, partial; Bacillus subtilis [Pazur 1961]
- ATCC 7700, partial; Pseudomonas aeruginosa [Kornfeld 1961]
- germinated, partial; Glycine max, Medicago sativa [Pazur 1961]
- Ni affinity column chromatography; Streptococcus pneumoniae [Li 2016]
- Ni-NTA agarose resin chromatography; Salmonella enterica typhimurium [Moretti 2007]
- Ni-NTA column chromatography; Bacillus anthracis [Baumgartner 2017]
- Ni-NTA resin column chromatography; Mycobacterium tuberculosis [Brown 2018]
- partial; Enterococcus faecalis, Micrococcus luteus [Pazur 1961]
- PD-10 gel filtration, nickel-nitrilotriacetic acid agarose resin or spin column chromatography; Salmonella enterica typhimurium [Moretti 2007]
- recombinant enzyme; Escherichia coli [Zuccotti 2001]
- recombinant enzyme with his-tag; Pseudomonas aeruginosa [Blankenfeldt 2000a]
- recombinant enzyme, RmlA protein; Sphingomonas elodea [Silva 2005]
- recombinant enzyme, UgpG protein; Sphingomonas elodea [Silva 2005]
- strain P-60, partial; Leuconostoc mesenteroides [Pazur 1961]

Application:
- analysis (microtiter platebased colorimetric assay for RmlA enzyme activity, based on hydrolysis of the diphosphate formed and detection of phosphate by malachite green reagent); Mycobacterium tuberculosis [Sha 2012]
- analysis (modified continuous spectrophotometric assay for facile detection of diphosphate released from nucleotidylyltransfase-catalysed condensation of sugar 1-phosphates and nucleoside triphosphates to produce sugar nucleotides); Streptococcus pneumoniae [Forget 2015b]
- medicine (RmlA is a potential target for the development of new antituberculosis drugs); Mycolicibacterium smegmatis [Qu 2007]

Names used:
- Cps23FL; Streptococcus pneumoniae [Li 2016, Li 2020]
- Cps2L; Streptococcus pneumoniae [Smithen 2015, Forget 2015b]
- D-glucose-1-phosphate thymidylyltransferase; Mycolicibacterium smegmatis [Qu 2007]
- DnmL; Streptomyces peucetius [Singh 2012]
- dTDP-alpha-D-glucose pyrophosphorylase; Bacillus anthracis [Baumgartner 2017]
- dTDP-D-glucose synthase; Streptomyces sp. [Han 2007]
- Glc-1-P thymidylyltransferase; Streptococcus pneumoniae [Li 2016]
- Glc-1-P TTase; Sulfurisphaera tokodaii [Zhang 2007a, Zhang 2007b]
- Glc-1-P-TT; Streptomyces globisporus [Murrell 2004]
- Glc1P-thymidylyltransferase; Bacillus anthracis [Baumgartner 2017]
- glucose-1-phosphate thymidylyltransferase; Pseudomonas aeruginosa, Thermus caldophilus, Streptomyces sp., Salmonella enterica, Sulfurisphaera tokodaii, Bacillus anthracis, Pyrococcus horikoshii, Mycobacterium tuberculosis, Streptococcus pneumoniae [Blankenfeldt 2000a, Parajuli 2004, Lee 2004, Han 2007, Moretti 2008, Zhang 2005b, Baumgartner 2017, Bais 2018, Brown 2018, Li 2020]
- RfbA; Bacillus anthracis [Baumgartner 2017]
- rml-1; Caenorhabditis elegans [Feng 2016]
- RmlA; Pseudomonas aeruginosa, Sphingomonas elodea, Salmonella enterica typhimurium, Salmonella enterica, Mycolicibacterium smegmatis, Mycobacterium tuberculosis, Campylobacter jejuni, Bacillus anthracis [Blankenfeldt 2000a, Silva 2005, Moretti 2007, Moretti 2008, Qu 2007, Alphey 2013, Sha 2012, Li 2017, Baumgartner 2017, Brown 2018]
- RmlA protein (protein encoded by rmlA gene is involved in gellan gum biosynthesis and exhibits both dTDP- and UDP-glucose diphosphorylase activities); Sphingomonas elodea [Silva 2005]
- SchS6; Streptomyces sp. [Han 2007]
- SgcA1; Streptomyces globisporus [Murrell 2004]
- ST0452; Sulfurisphaera tokodaii [Zhang 2005b]
- ST0452 (locus name); Sulfurisphaera tokodaii [Zhang 2005a, Zhang 2007a]
- sugar-1-phosphate nucleotidyltransferase; Salmonella enterica [Moretti 2008]
- ugpG; Sphingomonas elodea [Silva 2005]
- UgpG protein (protein encoded by ugpG gene is involved in gellan gum biosynthesis and exhibits both dTDP- and UDP-glucose diphosphorylase activities); Sphingomonas elodea [Silva 2005]
- UTP/dTTP-glucose-1-phosphate uridylyl/thymidylyl transferase; Caenorhabditis elegans [Feng 2016]

References:
[Pazur 1961] Pazur, J.H.; Shuey, E.W. The enzymatic synthesis of thymidine diphosphate glucose and its conversion to thymidine diphosphate rhamnose (1961), J. Biol. Chem., 236, 1780-1785.
[Kornfeld 1961] Kornfeld, S.; Glaser, L. The enzymatic synthesis of thymidine-linked sugars I. Thymidine diphosphate glucose (1961), J. Biol. Chem., 236, 1791-1794.
[Eun 2001] Eun, S.H.; Kim, D.J.; Kim, Y.S. Acinetobacter calcoaceticus glucose-1-phosphate thymidylyltransferase: cloning, sequencing, and expression in E.coli (2001), J. Biochem. Mol. Biol., 34, 230-236.
[Zuccotti 2001] Zuccotti, S.; Zanardi, D.; Rosano, C.; Sturla, L.; Tonetti, M.; Bolognesi, M. Kinetic and crystallographic analyses support a sequential-ordered bi bi catalytic mechanism for Escherichia coli glucose-1-phosphate thymidylyltransferase (2001), J. Mol. Biol., 313, 831-843.
[Ma 1997] Ma, Y.; Mills, J.A.; Belisle, J.T.; Vissa, V.; Howell, M.; Bowlin, K.; Scherman, M.S.; McNeil, M. Determination of the pathway for rhamnose biosynthesis in mycobacteria: cloning, sequencing and expression of the Mycobacterium tuberculosis gene encoding alpha-D-glucose-1-phosphate thymidylyltransferase (1997), Microbiology, 143, 937-945.
[Blankenfeldt 2000a] Blankenfeldt, W.; Giraud, M.F.; Leonard, G.; Rahim, R.; Creuzenet, C.; Lam, J.S.; Naismith, J.H. The purification, crystallization and preliminary structural characterization of glucose-1-phosphate thymidylyltransferase (RmlA), the first enzyme of the dTDP-L-rhamnose synthesis pathway from Pseudomonas aeruginosa (2000), Acta Crystallogr. Sect. D, 56, 1501-1504.
[Blankenfeldt 2000b] Blankenfeldt, W.; Asuncion, M.; Lam, J.S.; Naismith, J.H. The structural basis of the catalytic mechanism and regulation of glucose-1-phosphate thymidylyltransferase (RmlA) (2000), EMBO J., 19, 6652-6663.
[Yoo 1999] Yoo, J.C.; Lee, E.H.; Han, J.M.; Bang, H.J.; Sohng, J.K. Expression of orf8 (chlD) as glucose-1-phosphate thymidylyltransferase gene involved in olivose biosynthesis from Streptomyces antibioticus Tu99 and biochemical properties of the expressed protein (1999), J. Biochem. Mol. Biol., 32, 363-369.
[Silva 2005] Silva, E.; Marques, A.R.; Fialho, A.M.; Granja, A.T.; Sa-Correia, I. Proteins encoded by Sphingomonas elodea ATCC 31461 rmlA and ugpG genes, involved in gellan gum biosynthesis, exhibit both dTDP- and UDP-glucose pyrophosphorylase activities (2005), Appl. Environ. Microbiol., 71, 4703-4712.
[Parajuli 2004] Parajuli, N.; Lee, D.S.; Lee, H.C.; Liou, K.; Sohng, J.K. Cloning, expression and characterization of glucose-1-phosphate thymidylyltransferase (strmlA) from Thermus caldophilus (2004), Biotechnol. Lett., 26, 437-442.
[Zhang 2005a] Zhang, Z.; Tsujimura, M.; Akutsu, J.; Sasaki, M.; Tajima, H.; Kawarabayasi, Y. Identification of an extremely thermostable enzyme with dual sugar-1-phosphate nucleotidylyltransferase activities from an acidothermophilic archaeon, Sulfolobus tokodaii strain 7 (2005), J. Biol. Chem., 280, 9698-9705.
[Murrell 2004] Murrell, J.M.; Liu, W.; Shen, B. Biochemical characterization of the SgcA1 alpha-D-glucopyranosyl-1-phosphate thymidylyltransferase from the enediyne antitumor antibiotic C-1027 biosynthetic pathway and overexpression of sgcA1 in Streptomyces globisporus to improve C-1027 production (2004), J. Nat. Prod., 67, 206-213.
[Lee 2004] Lee, H.C.; Sohng, J.K.; Kim, H.J.; Nam, D.H.; Han, J.M.; Cho, S.S.; Choi, J.H.; Yoo, J.C. Cloning and expression of the glucose-1-phosphate thymidylyltransferase gene (gerD) from Streptomyces sp. GERI-155 (2004), Mol. Cells, 17, 274-280.
[Moretti 2007] Moretti, R.; Thorson, J.S. Enhancing the latent nucleotide triphosphate flexibility of the glucose-1-phosphate thymidylyltransferase RmlA (2007), J. Biol. Chem., 282, 16942-16947.
[Han 2007] Han, J.; Kim, S.; Lee, H.; Yoo, J. Cloning and expression of glucose-1-phosphate thymidylyltransferase gene (schS6) from Streptomyces sp. SCC-2136 (2007), J. Microbiol. Biotechnol., 17, 685-690.
[Moretti 2008] Moretti, R.; Thorson, J.S. A comparison of sugar indicators enables a universal high-throughput sugar-1-phosphate nucleotidyltransferase assay (2008), Anal. Biochem., 377, 251-258.
[Qu 2007] Qu, H.; Xin, Y.; Dong, X.; Ma, Y. An rmlA gene encoding D-glucose-1-phosphate thymidylyltransferase is essential for mycobacterial growth (2007), FEMS Microbiol. Lett., 275, 237-243.
[Kudo 2005] Kudo, F.; Kawabe, K.; Kuriki, H.; Eguchi, T.; Kakinuma, K. A new family of glucose-1-phosphate/glucosamine-1-phosphate nucleotidylyltransferase in the biosynthetic pathways for antibiotics (2005), J. Am. Chem. Soc., 127, 1711-1718.
[Alphey 2013] Alphey, M.S.; Pirrie, L.; Torrie, L.S.; Boulkeroua, W.A.; Gardiner, M.; Sarkar, A.; Maringer, M.; Oehlmann, W.; Brenk, R.; Scherman, M.S.; McNeil, M.; Rejzek, M.; Field, R.A.; Singh, M.; Gray, D.; Westwood, N.J.; Naismith, J.H. Allosteric competitive inhibitors of the glucose-1-phosphate thymidylyltransferase (RmlA) from Pseudomonas aeruginosa (2013), ACS Chem. Biol., 8, 387-396.
[Sha 2012] Sha, S.; Zhou, Y.; Xin, Y.; Ma, Y. Development of a colorimetric assay and kinetic analysis for Mycobacterium tuberculosis D-glucose-1-phosphate thymidylyltransferase (2012), J. Biomol. Screen., 17, 252-257.
[Singh 2012] Singh, B.; Lee, C.; Park, J.; Sohng, J. The amino acid sequences in the C-terminal region of glucose-1-phosphate thymidylyltransferases determine their soluble expression in Escherichia coli (2012), Protein Eng. Des. Sel., 25, 179-187.
[Zhang 2007a] Zhang, Z.; Akutsu, J.; Tsujimura, M.; Kawarabayasi, Y. Increasing in archaeal GlcNAc-1-P uridyltransferase activity by targeted mutagenesis while retaining its extreme thermostability (2007), J. Biochem., 141, 553-562.
[Smithen 2015] Smithen, D.A.; Forget, S.M.; McCormick, N.E.; Syvitski, R.T.; Jakeman, D.L. Polyphosphate-containing bisubstrate analogues as inhibitors of a bacterial cell wall thymidylyltransferase (2015), Org. Biomol. Chem., 13, 3347-3350.
[Forget 2015b] Forget, S.M.; Jee, A.; Smithen, D.A.; Jagdhane, R.; Anjum, S.; Beaton, S.A.; Palmer, D.R.; Syvitski, R.T.; Jakeman, D.L. Kinetic evaluation of glucose 1-phosphate analogues with a thymidylyltransferase using a continuous coupled enzyme assay (2015), Org. Biomol. Chem., 13, 866-875.
[Feng 2016] Feng, L.; Shou, Q.; Butcher, R.A. Identification of a dTDP-rhamnose biosynthetic pathway that oscillates with the molting cycle in Caenorhabditis elegans (2016), Biochem. J., 473, 1507-1521 .
[Li 2017] Li, Z.Z.; Riegert, A.S.; Goneau, M.F.; Cunningham, A.M.; Vinogradov, E.; Li, J.; Schoenhofen, I.C.; Thoden, J.B.; Holden, H.M.; Gilbert, M. Characterization of the dTDP-Fuc3N and dTDP-Qui3N biosynthetic pathways in Campylobacter jejuni 81116 (2017), Glycobiology, 27, 358-369 .
[Zhang 2007b] Zhang, Z.; Akutsu, J.; Tsujimura, M.; Kawarabayasi, Y. Increasing in archaeal GlcNAc-1-P uridyltransferase activity by targeted mutagenesis while retaining its extreme thermostability (2007), J. Biochem., 141, 553-562 .
[Zhang 2005b] Zhang, Z.; Tsujimura, M.; Akutsu, J.; Sasaki, M.; Tajima, H.; Kawarabayasi, Y. Identification of an extremely thermostable enzyme with dual sugar-1-phosphate nucleotidylyltransferase activities from an acidothermophilic archaeon, Sulfolobus tokodaii strain 7 (2005), J. Biol. Chem., 280, 9698-9705 .
[Baumgartner 2017] Baumgartner, J.; Lee, J.; Halavaty, A.; Minasov, G.; Anderson, W.; Kuhn, M. Structure of the Bacillus anthracis dTDP-l-rhamnose-biosynthetic enzyme glucose-1-phosphate thymidylyltransferase (RfbA) (2017), Acta Crystallogr. Sect. F, 73, 621-628 .
[Li 2016] Li, S.; Wang, H.; Ma, J.; Gu, G.; Chen, Z.; Guo, Z. One-pot four-enzyme synthesis of thymidine diphosphate-l-rhamnose (2016), Chem. Commun. (Camb.), 52, 13995-13998 .
[Bais 2018] Bais, V.; Batra, S.; Prakash, B. Identification of two highly promiscuous thermostable sugar nucleotidylyltransferases for glycorandomization (2018), FEBS J., 285, 2840-2855 .
[Brown 2018] Brown, H.A.; Thoden, J.B.; Tipton, P.A.; Holden, H.M. The structure of glucose-1-phosphate thymidylyltransferase from Mycobacterium tuberculosis reveals the location of an essential magnesium ion in the RmlA-type enzymes (2018), Protein Sci., 27, 441-450 .
[Li 2020] Li, S.; Wang, H.; Jin, G.; Chen, Z.; Gu, G. Exploring the broad nucleotide triphosphate and sugar-1-phosphate specificity of thymidylyltransferase Cps23FL from Streptococcus pneumonia serotype 23F (2020), RSC Adv., 10, 30110-30114 .